Organism: Shewanella woodyi ATCC 51908
Source: RegPrecise 3
Regulator type: Transcription factor
Regulation mode: activator
Size: 1 genes in 1 operons
Method: comparative genomics reconstruction; positions are relative to the first gene's start codon

Regulated operons:
Operon pcaC
  Site: CTTAGAGTTAACTCTAAG at -57 (score 7.1)
  pcaC (Swoo_4049): 4-carboxymuconolactone decarboxylase (EC 4.1.1.44)

Regulon: NmlR regulon
Biological process: Carbonyl stress response
Effector: Diamide
Regulator family: MerR
Regulator locus tag: Swoo_4050
Regulog: NmlR - Shewanellaceae
